# The KX Blood-group Antigen (KXA) Family (TC 2.A.112)

Transporter Classification Database family. Class 2: Electrochemical Potential-driven Transporters; subclass 2.A: Porters (uniporters, symporters, antiporters). 24 transport systems.

2.A.112.1.1  The human KX blood group antigen (putative amino acid transporter), KX antigen (Suzuki et al. 2013).
Example: The KX blood group antigen of Homo sapiens [Animals]
Substrates: alpha-amino acid
Protein: XK (P51811) - Endoplasmic reticulum membrane adapter protein XK - Homo sapiens (Human) - 9 TMS - Membrane / Multi-pass membrane protein
OMIM: 314850
PMIDs: 8004674, 15489334, 7737196, 9593744, 17081983, 11761473, 11961232, 12823753
Pfam: PF09815

2.A.112.1.2  Cell death abnormality protein 8; phospholipid flippase (in to out) (Suzuki et al. 2013; Chen et al. 2013).
Example: ced-8 of Caenorhabditis elegans [Worm]
Substrates: phospholipid
Protein: ced-8 (O17386) - Cell death abnormality protein 8 - Caenorhabditis elegans - 8 TMS - Cell membrane / Multi-pass membrane protein
PMIDs: 10882128, 9851916, 1936965, 9927601
Pfam: PF09815

2.A.112.1.3  The X Kell blood group precursor-related family member 8 homologue isoform CRAa of 401 aas (XK-related protein 8 or XkR8) (Suzuki et al. 2013).
Example: XkR8 of Mus musculus [Animals]
Protein: Xkr8 (Q8C0T0) - XK-related protein 8 - Mus musculus (Mouse) - 9 TMS - Membrane / Multi-pass membrane protein

2.A.112.1.4  Uncharacterized protein of 374 aas and ~ 10 TMSs
Example: UP of Culex quinquefasciatus (Southern house mosquito) (Culex pungens) [Animals (Insects)]
Protein: B0W7B6 - XK-related protein - Culex quinquefasciatus (Southern house mosquito) - 9 TMS

2.A.112.1.5  XkR8 homologue of 352 aas and 8 - 10 TMSs.
Example: XkR8 homologue of Drosophila melanogaster [Animals]
Protein: CG32579 (Q8IR18) - CG32579, isoform A - Drosophila melanogaster (Fruit fly) - 9 TMS

2.A.112.1.6  The XK-related protein 2, XKP2 of 440 aas (Calenda et al. 2006).
Example: XKP2 of Homo sapiens [Animals]
Protein: XKRX (Q6PP77) - XK-related protein 2 - Homo sapiens (Human) - 9 TMS - Cell membrane / Multi-pass membrane protein

2.A.112.1.7  The XK-related protein 3, XKR3; XRG3, XTES of 459 aas (Calenda et al. 2006).
Example: XKR3 of Homo sapiens [Animals]
Protein: XKR3 (Q5GH77) - XK-related protein 3 - Homo sapiens (Human) - 8 TMS - Cell membrane / Multi-pass membrane protein

2.A.112.1.8  XK protein 6 of 675 aas
Example: XK protein of Hymenolepis microstoma (Rodent tapeworm) (Rodentolepis microstoma) [Animals]
Protein: U6IPJ7 - XK protein 6 - Hymenolepis microstoma (Rodent tapeworm) - 10 TMS

2.A.112.1.9  Uncharacterized protein of 470 aas
Example: UP of Branchiostoma floridae (Florida lancelet) (Amphioxus) [Animals]
Protein: C3ZZD5 - Putative uncharacterized protein - Branchiostoma floridae (Florida lancelet) - 8 TMS

2.A.112.1.10  Uncharacterized XK-related protein of 450 aas
Example: UP of Daphnia pulex (water flea) [Animals]
Protein: E9FYJ5 - Putative uncharacterized protein - Daphnia pulex (Water flea) - 9 TMS

2.A.112.1.11  Xkr4 of 650 aas and 10 TMSs in a 2 + 1 + 2 + 2 + 1 + 2 TMS arrangement, suggestive of a 5 TMS repeat unit. Xrk4 catalyzes phosphatidyl serine flipping from the inner leaflet to the outer leaflet of the cell membrane to signal appoptosis. It has a C-terminal caspase recognition signal that may play an important role. Xkr4, 8 and 9 have this activity and have several essential residues in TMS2 and cytoplasmic loop 2 (Suzuki et al. 2014). Xkr4 is activated by caspase-mediated cleavage and binding of the XRCC4 fragment. Zhang et al. 2023 showed that extracellular calcium is a factor needed to activate Xkr4. A constitutively active mutant of Xkr4 was found to induce phospholipid scrambling in an extracellular, but not intracellular, calcium-dependent manner. Other Xkr family members also require extracellular calcium for activation. D123 and D127 of TMS1 and E310 of TMS3 coordinate calcium binding, and the E310K mutation-mediated salt bridge between TMS1 and TMS3 bypasses the requirement for calcium. Disulfide bond formation between these two TMSs also activates phospholipid scrambling without calcium (Zhang et al. 2023).
Example: Xkr4 of Homo sapiens [Animals]
Substrates: phosphatidyl-L-serine, phospholipid
Protein: XKR4 (Q5GH76) - XK-related protein 4 - Homo sapiens (Human) - 10 TMS - Membrane / Multi-pass membrane protein

2.A.112.1.12  Xkr9 of 650 aas. Catalyzes phosphatidyl serine flipping from the inner leaflet to the outer leaflet of the cell membrane to signal appoptosis. It has a C-terminal caspase recognition signal that may play an important role. Xkr4, 8 and 9 have this activity and have several essential residues in TMS2 and cytoplasmic loop 2 (Suzuki et al. 2014).
Example: Xkr9 of Homo sapiens [Animals]
Substrates: phosphatidyl-L-serine(1-), phospholipid
Protein: XKR9 (Q5GH70) - XK-related protein 9 - Homo sapiens (Human) - 9 TMS - Membrane / Multi-pass membrane protein

2.A.112.1.13  Xkr8 (XK8, XRG8) is of 395 aas and 6 - 11 apparent TMSs based on hydropathy plots. It catalyzes phosphatidyl serine (PS) flipping from the inner leaflet to the outer leaflet of the cell membrane to signal appoptosis (Sivagnanam et al. 2017). It has a C-terminal caspase recognition sequence that may play a role in apoptosis signalling. Xkr4 TC# 2.A.112.1.11), Xkr8 and Xkr9 (TC# 2.A.112.1.12) have this activity and have several essential residues in TMS2 and cytoplasmic loop 2 (Suzuki et al. 2014). It is a 6 TMS protein that is activated by caspases during apoptosis and promotes phospholipid scrambling, thus exposing PS as an "eat-me-signal" (Suzuki and Nagata 2014). Basigin (BSG; TC# 2.A.23.1.1) and neuroplastin (NPTN; TC# 2.A.23.1.8)) bind to Xkr8 and usher it to the plasma membrane (Suzuki et al. 2016).
Example: Xkr8 of Homo sapiens [Animals]
Substrates: phosphatidyl-L-serine, phospholipid
Protein: XKR8 (Q9H6D3) - XK-related protein 8 - Homo sapiens (Human) - 9 TMS - Cell membrane / Multi-pass membrane protein

2.A.112.1.14  XKR5 of 686 aas and 5 or 6 TMSs
Example: XKR5 of Homo sapiens
Protein: XKR5 (Q6UX68) - XK-related protein 5 - Homo sapiens (Human) - 6 TMS - Membrane / Multi-pass membrane protein

2.A.112.1.15  XK-related protein of 603 aas and 8 TMSs.
Example: XK-protein of Capitella teleta (Polychaete worm)
Protein: R7UG75 - XK-related protein - Capitella teleta (Polychaete worm) - 8 TMS - Membrane / Multi-pass membrane protein

2.A.112.1.16  XK-like protein of 667 aas and 9 TMSs
Example: XK-like protein of Ciona intestinalis (Transparent sea squirt) (Ascidia intestinalis)
Protein: F6WQA0 - XK-related protein - Ciona intestinalis (Transparent sea squirt) - 9 TMS - Membrane / Multi-pass membrane protein

2.A.112.1.17  XK8 or XraB of 404 aas and 9 TMSs
Example: XK8 of Ciona intestinalis (Transparent sea squirt) (Ascidia intestinalis)
Protein: xkr8 (Q49LS7) - XK-related protein 8 - Tetraodon nigroviridis (Spotted green pufferfish) (Chelonodon nigroviridis) - 9 TMS - Cell membrane / Multi-pass membrane protein

2.A.112.2.1  XkR8 homologue of 884 aas and 8 - 10 TMSs.
Example: XkR8 homologue of Otreococcus lucimarinus [Plants]
Protein: OSTLU_14987 (A4RVV9) - Predicted protein - Ostreococcus lucimarinus (strain CCE9901) - 7 TMS

2.A.112.2.2  Uncharacterized protein of 1119 aas and 10 TMSs.
Example: UP of Bathycoccus prasinos [Plants]
Protein: K8EHG2 - Uncharacterized protein - Bathycoccus prasinos - 10 TMS

2.A.112.2.3  Uncharacterized protein of 781 aas and 9 TMSs
Example: UP of Coccomyxa subellipsoidea [Plants]
Protein: COCSUDRAFT_58976 (I0Z719) - Uncharacterized protein - Coccomyxa subellipsoidea C-169 - 9 TMS

2.A.112.2.4  Unchracterized protein of 892 aas
Example: UP of Ostriococcus tauri [Plants]
Protein: OT_ostta04g01850 (Q01B54) - WGS project CAID00000000 data, contig chromosome 04 - Ostreococcus tauri - 8 TMS

2.A.112.4.1  Uncharacterized protein of 652 aas and 8 TMSs
Example: UP of Drosophila grimshawi (Fruit fly) (Idiomyia grimshawi) [Animals]
Protein: B4J9J5 - GH19850 - Drosophila grimshawi (Fruit fly) - 8 TMS

2.A.112.4.2  Uncharacterized protein of 694 aas and 9 TMSs.
Example: UP of Solenopsis invicta (Red imported fire ant) (Solenopsis wagneri) [Animals]
Protein: E9ICW6 - Putative uncharacterized protein - Solenopsis invicta (Red imported fire ant) - 9 TMS

2.A.112.4.3  Uncharacterized protein of 615 aas and 9 TMSs
Example: UP of Aedes aegypti (Yellowfever mosquito) (Culex aegypti) [Insects]
Protein: Q170V2 - AAEL007792-PA - Aedes aegypti (Yellowfever mosquito) - 9 TMS